Reaction: Ceramide 2 Phytosphingosinen C260 [side 1] = Ceramide 2 Phytosphingosinen C260 [side 2]
Mass and charge balanced. Transport between compartments.
Compounds:
- Ceramide 2 Phytosphingosinen C260 (MNXM2989; biggM:cer2_26)

The same reaction in each source database:
- BiGG: Ceramide 2  Phytosphingosinen C260  C44H89NO4 [endoplasmic reticulum] = Ceramide 2  Phytosphingosinen C260  C44H89NO4 [cytosol]

Names: Ceramide 2 C26 endoplasmic reticular transport

Source identifiers: BiGG CER2_26ter
MetaNetX MNXR96633
